Organism: Homo sapiens
Source: TRRUST v2
Content: regulatory links found by sentence-based text mining and checked by hand

Activated targets (1):
- TXNIP (thioredoxin interacting protein): PMID 16707624

Repressed targets (7):
- JUNB (JunB proto-oncogene, AP-1 transcription factor subunit): PMID 16707624
- FOSL1 (FOS like 1, AP-1 transcription factor subunit): PMID 16707624
- ROS1 (ROS proto-oncogene 1, receptor tyrosine kinase): PMID 16707624
- JUND (JunD proto-oncogene, AP-1 transcription factor subunit): PMID 16707624
- EGR1 (early growth response 1): PMID 16707624
- FOS (Fos proto-oncogene, AP-1 transcription factor subunit): PMID 16707624
- KIT (KIT proto-oncogene, receptor tyrosine kinase): PMID 16707624

Transcription factor: RBMX (RNA binding motif protein X-linked)
